D-alanine degradation in Burkholderia thailandensis (strain ATCC 700388 / DSM 13276 / CCUG 48851 / CIP 106301 / E264)

Class: Amino-acid degradation

Sub-pathway: NH(3) and pyruvate from D-alanine
Step 1 of 1: D-amino acid dehydrogenase, gene dadA (BTH_I1656), UniProt Q2SY06, EC 1.4.99.-
  a D-alpha-amino acid + A + H2O = a 2-oxocarboxylate + AH2 + NH4(+) [RHEA:18125]
  Cofactors: FAD
